heteromeric Ino2p/Ino4p transcription factor
KEGG ortholog K09102
Symbol: INO

Genes in model organisms:
* Saccharomyces cerevisiae (budding yeast): INO2, INO4
